Organism: Mus musculus

Ligands in cell-cell communication lists:
1. Riboflavin: listed by MEBOCOST; metabolite transporter; PMID 30446350, 29122468, 31500345, 22864630

Receptor: Slc52a2
Protein name: Solute carrier family 52, riboflavin transporter, member 2